Complex: COG2-COG3-COG4 subcomplex
Species: Homo sapiens
Database: CORUM
Description: For defining the complex composition the authors combined in vitro co-translation assay with co-immunoprecipitation.
Functions: retrograde transport, vesicle recycling within Golgi; Golgi organization; protein transport
Cell line: in vitro
Purification: anti tag coimmunoprecipitation
Reference: PMID 16020545

Subunits (3):
- COG4 (component of oligomeric golgi complex 4): Conserved oligomeric Golgi complex subunit 4
- COG2 (component of oligomeric golgi complex 2): Conserved oligomeric Golgi complex subunit 2
- COG3 (component of oligomeric golgi complex 3): Conserved oligomeric Golgi complex subunit 3
